RNF41 (ring finger protein 41)
Signalling relations curated in SPIKE. Organism: Homo sapiens.

Interacts with: UBE2Z (Y2H) [PMID 19690564]